PAT complex
Homo sapiens, CORUM

According to a model for multipass membrane protein biogenesis (PMID: 36261528), nascent membrane proteins trigger not only PAT complex recruitment but also the NCLN-NOMO1-TMEM147 complex (CORUM-ID 7865) and the RAB5IF-TMCO1 complex (CORUM-ID 8796). CCDC47 and WDR83OS (Asterix) form an obligate complex, because knockdown or knockout of either protein results in substantial loss of the other.

Synonyms: CCDC47-WDR83OS complex
Functions: chaperone-mediated protein folding; EMC complex
Cell line: HEK293 cells
Purification: affinity chromatography technology; pull down
Reference: PMID 32814900

Subunits (2):
- WDR83OS (WD repeat domain 83 opposite strand): PAT complex subunit Asterix
- CCDC47 (coiled-coil domain containing 47): PAT complex subunit CCDC47
